# CDC2/CDKX
Organism: Homo sapiens
Source: UniProt family, subfamily

Members (29):
- CDK1, CDK10, CDK11A, CDK11B, CDK12, CDK13, CDK14, CDK15, CDK16, CDK17, CDK18, CDK19, CDK2, CDK20, CDK3, CDK4, CDK5, CDK6, CDK7, CDK8, CDK9, CDKL1, CDKL2, CDKL3, CDKL4, CDKL5, CILK1, MAK, MOK